The Archaeosortase/Exosortase/Rhomosortase (Sortase) Family (TC 9.B.297)

Transporter Classification Database family. Class 9: Incompletely Characterized Transport Systems; subclass 9.B: Putative transport proteins. 20 transport systems.

9.B.297.1.1  Archaeosortase A of 303 aas and 7 or 8 TMSs, probably in a 4 + 4 TMS arrangement. It is at ranspeptidase that recognizes and modifies its substrate by proteolytic cleavage of a sorting signal. Following cleavage, a covalent intermediate is formed via a thioester bond between the archaeosortase and its substrate, which is then transferred and covalently attached to the cell membrane. This sortase recognizes a tripartite structure consisting of a conserved Pro-Gly-Phe (PGF) motif, followed by a transmembrane alpha helix domain and a cluster of basic residues, usually at the C-terminus of target proteins. Confirmed substrates include the cell surface S-layer glycoprotein Csg and HVO_0405 (Abdul Halim et al. 2013, Abdul Halim et al. 2015, Abdul Halim et al. 2017). ArtA is required for the C-terminal processing of Csg and for its lipidation and attachment to the archaeal plasma membrane (Abdul Halim et al. 2013, Abdul Halim et al. 2015). It is also required for the processing of HVO_0405, which contains an atypical central tripartite structure (Abdul Halim et al. 2017).
  Example: ArtA of Haloferax volcanii
  Substrates: protein
  Protein: artA (D4GUZ4) - Archaeosortase A - Haloferax volcanii (strain ATCC 29605 / DSM 3757 / JCM 8879 / NBRC 14742 / NCIMB 2012 / VKM B-1768 / DS2) (Halobacterium volcanii) - 7 TMS - Cell membrane / Multi-pass membrane protein

9.B.297.1.2  Archaeosortase of 274 aas and 8 TMSs in a 4 + 4 TMS arrangement.
  Example: Archaeosortase of Methanoculleus sediminis
  Protein: WP_048185251.1 - archaeosortase A - Methanoculleus sediminis - 7 TMS

9.B.297.1.3  Archaeosortase A of 322 aas and 8 probable TMSs in a 4 + 4 TMS arrangement.
  Example: ArtA of Candidatus Poseidoniales archaeon
  Protein: DAC08545.1 - TPA: archaeosortase A - Candidatus Poseidoniales archaeon - 6 TMS

9.B.297.1.4  Archaeosortase A of 315 aas and possibly 8 TMSs in a 5 + 2 + 1 TMS arrangement..
  Example: Archaeosortase A of Natronomonas pharaonis
  Protein: artA (Q3IS61) - Archaeosortase A - Natronomonas pharaonis (strain ATCC 35678 / DSM 2160 / CIP 103997 / JCM 8858 / NBRC 14720 / NCIMB 2260 / Gabara) (Halobacterium pharaonis) - 7 TMS - Cell membrane / Multi-pass membrane protein

9.B.297.2.1  Exosortase/archaeosortase family protein, EpsH, of 199 aas and 4 TMSs in a 1 + 3 TMS arrangement.
  Example: Exosortase, EpsH, of Tamlana sedimentorum
  Protein: WP_052823361.1 - exosortase/archaeosortase family protein - Tamlana sedimentorum - 4 TMS

9.B.297.2.2  Transmembrane exosortase of 291 aas and 5 TMSs.
  Example: Exosortase of Lokiarchaeum sp. GC14_75
  Protein: KKK45370 - KKK45370.1 Transmembrane exosortase - Lokiarchaeum sp. GC14_75 - 5 TMS

9.B.297.2.3  Uncharacterized protein of 252 aas and 5 TMSs.
  Example: UP of Candidatus Lokiarchaeota archaeon CR_4 (sediment metagenome)
  Protein: OLS12314 - OLS12314.1 hypothetical protein RBG13Loki_4071 - Candidatus Lokiarchaeota archaeon CR_4 - 5 TMS

9.B.297.2.4  Exosortase, XrtF, of 182 aas and 4 TMSs in a 1 + 3 TMS arrangement.
  Example: XrtF of Bizionia argentinensis
  Protein: G2EDH3 - Exosortase family protein XrtF - Bizionia argentinensis JUB59 - 4 TMS - Cell membrane / Multi-pass membrane protein

9.B.297.3.1  Archaeosortase, ArtD, of 154 aas and 4 TMSs in a 1 + 3 TMS arrangement.
  Example: ArtD of Methanocaldococcus jannaschii (Methanococcus jannaschii)
  Protein: artD (P81329) - Probable archaeosortase D - Methanocaldococcus jannaschii (strain ATCC 43067 / DSM 2661 / JAL-1 / JCM 10045 / NBRC 100440) (Methanococcus jannaschii) - 4 TMS - Cell membrane / Multi-pass membrane protein

9.B.297.3.2  Archaeosortase D, ArtD, of 157 aas and 4 TMSs in a 1 + 3 TMS arrangement.
  Example: ArtD of Methanocaldococcus infernus
  Substrates: protein
  Protein: WP_013099956 - WP_013099956.1 archaeosortase D - Methanocaldococcus infernus - 4 TMS

9.B.297.3.3  Uncharacterized protein of 216 aas and 4 TMSs.
  Example: UP of Candidatus Diapherotrites archaeon
  Protein: PIU21855.1 - hypothetical protein COT15_00180 - Candidatus Diapherotrites archaeon CG08_land_8_20_14_0_20_34_12 - 4 TMS

9.B.297.4.1  Archaeosortase, ArtE, of 184 aas and 4 TMSs in a 1 + 3 TMS arrangement.
  Example: ArtE of Methanocaldococcus jannaschii
  Protein: artE (Q60336) - Probable archaeosortase E - Methanocaldococcus jannaschii (strain ATCC 43067 / DSM 2661 / JAL-1 / JCM 10045 / NBRC 100440) (Methanococcus jannaschii) - 4 TMS - Cell membrane / Multi-pass membrane protein

9.B.297.4.2  Exosortase H of 175 aas and 4 TM
  Example: Exosortase H of Thermoplasmata archaeon
  Protein: KAA0001724.1 - exosortase H - Thermoplasmata archaeon - 4 TMS

9.B.297.4.3  Cyanoexosortase A of 287 aas and 8 TMSs in a 5 + 3 TMS arrangement.
  Example: Cyanoexosortase of Synechococcus sp. PCC 7335
  Substrates: protein
  Protein: WP_050765824.1 - cyanoexosortase A - Synechococcus sp. PCC 7335 - 8 TMS

9.B.297.4.4  Exosortase of 279 aas and 8 TMSs.
  Example: Exsortase of Geobacter argillaceus
  Substrates: protein
  Protein: TWJ13789.1 - exosortase - Geobacter argillaceus - 8 TMS

9.B.297.4.5  Uncharacterized protein of 472 aas and 9 TMSs.
  Example: UP of Verrucomicrobiae bacterium Tous-C3TDCM (freshwater metagenome)
  Protein: PAW60084.1 - hypothetical protein B9S37_10895 - Verrucomicrobiae bacterium Tous-C3TDCM - 9 TMS

9.B.297.4.6  Exosortase B of 299 aas and 7 or 8 TMSs, XrtB (Haft 2024).
  Example: XrtB of Candidatus Accumulibacter meliphilus
  Substrates: protein
  Protein: WP_332355618.1 - exosortase B - Candidatus Accumulibacter meliphilus - 8 TMS

9.B.297.4.7  Exosortase, EpsH of 304 aas and 8 TMSs in a 5 + 3 TMS arrangement. It is a membrane-embedded protein processing enzyme.
  Example: EpsH of Methylobacillus sp.
  Protein: epsH (Q83VR1) - Probable exosortase EpsH - Methylobacillus sp. (strain 12S) - 8 TMS - Cell membrane / Multi-pass membrane protein

9.B.297.4.8  Exosortase of 319 aas and possibly 9 TMSs
  Example: Exosortase of Verrucomicrobia bacterium
  Protein: TMP93983.1 - MAG: hypothetical protein E6L08_04465 - Verrucomicrobiota bacterium - 8 TMS

9.B.297.14.1  
  Substrates: protein